# RAF1 (Raf-1 proto-oncogene, serine/threonine kinase)

Organism: Homo sapiens
Source: PhosphoSitePlus kinase-substrate dataset
Notation: residue and position, then seven residues on each side, with modifiable residues in lower case

Substrates (7):
- BAD (BCL2 associated agonist of cell death): S75 EIRsRHssyPAGtED in Bcl-2_BAD (in vivo and in vitro); S118 GRELRRMsDEFVDsF in Bcl-2_BAD (in vivo and in vitro); S99 PFrGrsRsAPPNLWA in Bcl-2_BAD (in vivo)
- EEF1A2 (eukaryotic translation elongation factor 1 alpha 2): S21 GHVDSGkstttGHLI in GTP_EFTU (in vitro)
- KLF10 (KLF transcription factor 10): T93 TIPAFCLtPPYsPSD (in vivo and in vitro)
- MAP2K1 (mitogen-activated protein kinase kinase 1): S222 LIDsMANsFVGtRSY in Pkinase (in vivo and in vitro); S218 VsGQLIDsMANsFVG in Pkinase (in vivo and in vitro); S222 LIDsMANsFVGtRSY in Pkinase (in vitro, mouse kinase); S218 VsGQLIDsMANsFVG in Pkinase (in vitro, mouse kinase)
- MYC (MYC proto-oncogene, bHLH transcription factor): T23 MPLNVsFtNRNyDLD in Myc_N (in vitro)
- PPP1R12A (protein phosphatase 1 regulatory subunit 12A): T696 ARQsRRstQGVtLtD (in vitro)
- RAF1 (Raf-1 proto-oncogene, serine/threonine kinase): S621 PKINRsAsEPsLHRA (in vivo and in vitro); S359 StRIGsGsFGtVYkG in PK_Tyr_Ser-Thr (in vivo); S259 sQRQRststPNVHMV (in vivo); S338 RPRGQRDssyyWEIE (in vivo)
